Organism: Mus musculus
Source: CORUM 5.0

Subunits:
- Brd4
- Ccnt1
- Cdk9

Complex: Brd4-P-TEFb complex